TPD52L1: innate immunity interactions
Curated in InnateDB. Organism: Homo sapiens.

- TPD52L1 physically interacts with MAP3K5 (physical interaction). gst pull down, kidney cell line, PMID 14761963; anti tag coimmunoprecipitation, kidney cell line, PMID 14761963; coimmunoprecipitation, kidney cell line, PMID 14761963